Rovafovir etalafenamide citrate (USAN)
KEGG drug D11722

[Properties]
- Formula: C21H24FN6O6P. C6H8O7
- Exact mass: 698.1749
- Mol weight: 698.55

[Efficacy]
- Antiviral, Reverse transcriptase inhibitor

[Targets]
- HIV-1 reverse transcriptase

[Pathways of the targets]
- Viral genome structure (ko03230)
- Viral replication (ko03240)
- Viral life cycle - HIV-1 (ko03250)

[Classification]
- Antimicrobials > Antivirals > Genome replication inhibitor > HIV reverse transcriptase inhibitor

[Comment]
- Treatment of HIV infection
- Chemical structure group: DG03090

[Cross-references]
- CAS: 1034559-30-2
- PubChem: 405226588
